Automatic matches of the figure's words to Homo sapiens gene names (unchecked): CGAS, ENPP1, IRF3, TBK1

Caption: The cyclic guanosine monophosphate-adenosine monophosphate synthase-stimulator of interferon genes (cGAS-STING) signalling pathway. cGAS binds to the sugar-phosphate backbone of cytosolic double stranded (ds)DNA of a viral, apoptotic, exosomal, mitochondrial, or micronuclei nature, in a sequence-independent manner []. This binding results in conformational changes to cGAS which facilitates the catalysis of ATP and GTP into cyclic Gp(2′,5′)Ap(3′,5′) (cGAMP) [,,]. As an autoregulatory mechanism, cGAMP is degraded by ecto-nucleotide pyrophosphatase/phosphodiesterase 1 (ENPP1) [,,]. STING is then activated by cGAMP at the endoplasmic reticulum (ER), resulting in its oligomerisation and tetramerization after which it translocates to the Golgi [,]. STING can also be directly activated by bacteria derived cyclic dinucleotides (CDNs) []. STING then recruits and activates TANK binding kinase 1 (TBK1) which phosphorylates the transcription factor interferon regulatory factor 3 (IRF3) [,]. Phosphorylated IRF3 then translocates to the nucleus and upregulates the expression of Type I interferons (IFNs) which results in the release of pro-inflammatory cytokines such as IFN-β [,]. This is an original figure created with BioRender.com.
Paper: Challenges and Opportunities in the Clinical Development of STING Agonists for Cancer Immunotherapy. Leila Motedayen Aval, et al. J Clin Med. 2020 Oct;9(10):3323. PMC7602874, F1
Pathway figure: Cyclic guanosine monophosphate-adenosine monophosphate synthase-stimulator of interferon genes (cGAS-STING) signalling pathway
